Regulated operon: ywsC-ywtABC
Species: Bacillus subtilis 168
Database: DBTBS 4.1

Genes; Synonyms; Direction; Genome position; function, COG ID and conserved groups, where given
ywsC; pgsB, capB; -; 3698473..3699654; x0075-STA capB-STA x0075-STA
ywtA; pgsC, capC; -; 3698009..3698458
ywtB; pgsAA, pgsA, capA; -; 3696848..3697990; pgsA-BAC pgsA-STA-1 pgsA-STA-2 pgsA-STR pgsA-STA-1
ywtC; pgsE, capE; -; 3696666..3696833
Operon evidence: Northern blotting (3.0 kb transcript)
Reference: Urushibata Y, et al. (2002), Genbank Z92954
Comments:
Binding factor
Regulation; Location; Absolute position; Binding seq.(cis-element); Experimental evidence
DegU; Positive; -47:-23; 3700687..3700711; ACATAATGCCGATTGAGAATTCATA
Ohsawa T, et al. (2009): GS FT
DegU; Positive; -47:-23; 3700687..3700711; ACATAATGCCGATTGAGAATTCATA
Ohsawa T, et al. (2009): GS FT
SigA; Promoter; -50:+10; 3700655..3700714; GTTACATAATGCCGATTGAGAATTCATAGTGATTCTATATACTGATGAATGAATTTACAA
Ohsawa T, et al. (2009): PE
Terminator sequence; Absolute position; Position from stop codon; Free energy [kcal/mol]
Downstream of
AAAAAGAGAGTGTCTGATGAGACACTCTCTTTTTATTTGCCCAG >>>>>>>>>> <<<<<<<<<<
ywtB
